Pathway: teichoic acid biosynthesis
Organism: Streptococcus pneumoniae (strain ATCC BAA-255 / R6)

Class: Cell wall biogenesis

Member: Choline-phosphate cytidylyltransferase, gene licC (spr1145), UniProt Q8DPI6, EC 2.7.7.15
  phosphocholine + CTP + H(+) => CDP-choline + diphosphate [RHEA:18997] PMID:11466299, PMID:11706035, PMID:11786295, PMID:31420548, PMID:8837483
  Cofactors: Mg(2+)
  Regulation: Mg(2+) in slight excess of CTP gives maximal activity (PubMed:11786295). Strongly inhibited by Ca(2+) and several other metal ions, such as Cd(2+), Co(2+), Cu(2+), Mn(2+), Ni(2+), Zn(2+) and Fe(2+) (PubMed:11786295). Also inhibited by Mg(2+) at high concentrations (PubMed:11786295). CDP-Cho is a competitive inhibitor with respect to CTP, whereas diphosphate is a mixed-type inhibitor with respect to CTP (PubMed:11706035).
  Evidence for the pathway: curator inference (PMID:8837483)
